Organism: Mus musculus

Receptors in cell-cell communication lists:
Gnai2 (Guanine nucleotide-binding protein G(i) subunit alpha-2): listed by Baccin 2020, OmniPath ligrecextra; most lists have ligand and receptor the other way round; membrane ligand; curators' verdict: not expressed; PMID 1671672

Ligand: Oprd1
Protein name: Delta-type opioid receptor